bepafant
Mus musculus, Comparative Toxicogenomics Database, MeSH C063964

Interactions in context:
- bepafant inhibits the reaction [[Mycoplasma arthritidis mitogen results in increased expression of NOS2 protein] which results in increased chemical synthesis of Nitric Oxide] (PMID 15242784)
- nimesulide inhibits the reaction [bepafant inhibits the reaction [[Mycoplasma arthritidis mitogen results in increased expression of NOS2 protein] which results in increased chemical synthesis of Nitric Oxide]] (PMID 15242784)
- bepafant inhibits the reaction [Mycoplasma arthritidis mitogen results in increased expression of PTGS2 protein] (PMID 15242784)
